Air Pollutants, Occupational
Homo sapiens, Comparative Toxicogenomics Database, MeSH D000395

Air Pollutants, Occupational results in decreased expression of mRNA:
- AAMP, AARS1, ABCD3, ABCF2, ABI3, ACAA2, ACADM, ACIN1, ACOX1, ACTL6A, ADGRE2, ADGRE3, ADGRG1, AGL, AHCYL1, AIM2, AKR1C3, AKTIP, ANKRD50, ANPEP, ANXA4, APAF1, APOBEC3A, APOBEC3G, ARAP1, ARFIP1, ARHGAP1, ARHGAP25, ARHGEF2, ARHGEF3, ARV1, ATG7, ATP6V1A, ATP6V1B2, ATP6V1C1, BPNT1, BRD8, C2CD5, C2orf42, CALHM2, CARD6, CASP1, CASP10, COA3, CCM2, CCR2, CCT5, CD14, CD160, CD180, CD200R1, CD244, CD93, CDK4, CHST15, CHTF8, CLEC7A, CLN5, CMKLR1, COG2, COG4, COPB2, CPPED1, CPSF2, CPSF3, CRISPLD2, CSF1R, CTBP2, CTR9, CX3CR1, CXCR1, CXCR2, CYB5B, CYBRD1, DAPK1, DARS2, DCAF7, DCPH1, DDX23, DDX60, DDX60L, DECR1, DENND10, DENND2D, DHX32, DMXL2, DOCK8, DPYD, DTX3L, DUSP7, DYNC1I2, ECHDC1, EDEM3, EEA1, ELAC2, ELP3, ENPP5, EOMES, ERLIN1, ESYT1, ETNK1, EXOC1, EXTL3, F2RL1, SIRAL1, FAM78A, FASTKD1, FBXO38, FCGR1A, FCGR1BP, FCGR2A, FCGR3A, FGD4, FGL2, FGR, FIG4, FKBP15, FPGT, FPR1, FPR2, FTSJ3, FUCA1, GAPT, GART, GASK1B, GBA2, GBP1, GBP3, GBP4, GCA, GEMIN5, GIMAP1, GIMAP4, GIMAP5, GIMAP6, GIMAP8, GLB1, GLRX, GLT1D1, GLT8D1, GNPDA1, GNS, GOLGA5, GOLPH3L, GPAT3, GPN3, GPR141, GPR171, GTF2E1, GTF2H1 (PMID 23195993)
- GTF2IRD2B, GVINP1, HAL, HAVCR2, HCK, HDHD2, HERC4, HHEX, HLTF, HMOX1, HPS3, HPSE, HSD17B4, HVCN1, ICAM2, IDH1, IFI16, IFI35, IFNAR1, IGHA1, IGHD, IGK, IGSF6, IL10RB, IL17RA, IL6R, INIP, INPP5B, INTS7, IPO8, IRF2, JAK2, JAML, JCHAIN, KDM1B, KIAA0040, KIAA0930, KLHL8, KLRF1, KMO, KRCC1, LACTB2, LAIR1, LARP4B, LBR, LFNG, LILRA1, LILRB1, LPAR6, LPXN, LRIF1, LRRC25, LRRK2, LRRN3, LTA4H, LYST, M6PR, MAPK14, MARK2, MAT2A, MAT2B, MCM3, MCMBP, MED11, MED20, MEFV, MEGF9, METTL13, MGME1, MINPP1, MKKS, MNDA, MOSPD2, MRPL51, MRPS31, MS4A7, MSH2, MSRB1, MTNAP1, MX2, MYOF, NADK, NAGA, NAGK, NAIP, NAPEPLD, NARS1, NBR1, NCAPD2, NCF2, NCKAP1L, NDUFA8, NDUFAF1, NEK7, NHERF1, NHSL2, NLN, NLRC4, NLRP12, NSF, NUDCD1, NUDT5, NUP43, OAS1, OAS2, OAS3, OGDH, OR52K3P, ORMDL2, OSBPL11, P2RX7, P2RY13, PAICS, PAK1, PAQR8, PARG, PARP1, PARP4, PARP9, PCNX4, PCYOX1, PDK4, PEX11B, PGBD2, PGM2, PHF23, PIGM, PIK3R4, PLSCR1, PLXNB2, POGLUT1, POLH, POLR1B, POLR2B, PPP1R10, PPP1R21, PPP2CB, PRDX1, PRDX3, PREPL, PRF1, PRIM1, PRMT5, PRR5L, PSEN1, PSMA4, PSMA5, QNG1, RAB10, RAB7A (PMID 23195993)
- RB1, RBM6, RCBTB2, RECQL, RIGI, RIMOC1, RIPOR2, RNASEL, RNF111, RPA2, RPAP3, RPE, RPS26, RPS6KA1, RSBN1L, S100A11, SAMD9, SAMD9L, SAMHD1, SCIMP, SCYL3, SDAD1, SEC23B, SEC23IP, SECTM1, SEH1L, SELPLG, SF3B3, SFT2D1, SH2D1B, SH2D3C, SIGLEC9, SIRPB2, SIT1, SLAMF6, SLAMF7, SLC25A11, SLC25A20, SLC35A1, SLC35A5, SLC37A2, SLC71A2, SLC8A1, SLCO4C1, SMCO4, SNAPC3, SNAPIN, SOAT1, SOS1, SPAST, SPN, SPON2, SQOR, ST8SIA4, STAM2, STAT1, STAT2, STEAP4, STIP1, STK38, STK38L, STX7, SULT1B1, SYK, SYNRG, TAP2, TBC1D2B, TFEC, TIMMDC1, TK2, TLR1, TLR10, TLR5, TLR6, TLR8, TMA16, TMEM154, TMEM184C, TMEM229B, TMEM254, TMEM69, TMT1A, TNFAIP1, TIPE2, TNFRSF17, TNFRSF1A, TNFRSF1B, TNFSF10, TNFSF13B, TOP3A, TOR1A, TOR1AIP2, TOR1B, TP53, TRAF3IP3, TRANK1, TRAPPC11, TRAPPC12, TRIM27, TRIP11, TRMT1L, TSNAX, UEVLD, UNC93B1, USO1, USP28, UTP6, VAV1, VNN2, VPS33A, VPS35, VPS41, VPS45, VPS72, WASHC4, XPO1, ZDHHC13, ZDHHC16, ZFTRAF1, ZKSCAN1, ZNF146, ZNF252P, ZNF260, ZNF382, ZNF559, ZNF566, ZNF616, ZNF780B, ZNF799, ZSWIM6 (PMID 23195993)
- AIFM3, ARFGAP2, ASXL2, C2orf66, CLDN15, DAZAP1, E4F1, ERP27, FAAP100, H2BC10, HAGHL, LRP12, MYO15B, SLC12A7, SLC25A34, SPNS3, TMEM234, VN1R4, ZNF335 (PMID 21854004)
- MIR1183, MIR137, MIR150, MIR192, MIR210, MIR300, MIR328, MIR423, MIR484, MIR532, MIR559, MIR648, MIR651 (PMID 26068961)
- BMP8B, CLCN4, FEZ2, FLVCR1, H3C15, KLF4, NAMPT, OTX1, PAPLN, RAB11FIP1, RP9P, WASHC2C (PMID 26018793)
- VEGFA (PMID 19303319)

Air Pollutants, Occupational affects the expression of mRNA:
- AASDHPPT, ABHD14A, ACP1, ACP3, ADH5, ADSS2, AGPAT5, AKAP8, ANAPC1P4, AP3M2, APLP2, APPL2, ARB2A, ARMCX6, ASTE1, ATP5PB, BIRC2, BLM, BORCS6, BST2, C1QTNF6, CACFD1, CACNA1H, CAPRIN2, CCNDBP1, CCT4, CCT6A, CD28, CD2AP, CD63, CDC14B, CDKN2AIP, CELA1, CEP41, CEP43, CHD7, CIMAP1B, CITED2, CLK1, CLN3, CLPX, CNIH1, CNOT7, COLGALT1, COPS6, COX11, CSNK2B, CSTF3, CTPS1, CTR9, CUEDC2, CYC1, CYTIP, DDX3X, DDX3Y, DENND2D, DENND5A, DGAT1, DHX15, DNAJC11, DNAJC9, DOCK9, DRG2, DYRK1A, EDEM1, EML3, EPHA4, EPHX2, ERAP2, ESYT1, ETS1, FAM117A, FAM234B, FBXL12, FHL1, FNBP4, FOLR2, FOXO1, FPR2, FZD2, G3BP2, GADD45A, GCLM, GCOM1, GET1, GFM2, GIT2, GLS, GMPS, GNAQ, GNL2, GOT1, GPAM, GPBAR1, HADH, HEBP1, HEMGN, HLA-DMA, HSP90AA1, HSPA8, HSPA9, ICOS, IFITM1, IFT52, IGF1R, IGLL1, IKZF5, INPP4B, IPO5, IRAG2, ITK, IVNS1ABP, JMJD1C, KBTBD2, KLF3, KMT5B, LAMTOR3, LDHC, LEF1, LILRB4, LINC02913, LPIN1, LRIF1, LSM12, LYZ, MAN1A1, MANBAL, MBNL2, MCTP2, MDC1, MEOX1, METAP1, METTL3, SLC49A3, MIA2, MLF1, MLH1, MMADHC, MOAP1, MOCS2, MPHOSPH9, MPST, MRPL45, MSANTD3, MTO1, MYB, MZB1, NBPF1, NDRG3, NDUFS3 (PMID 27809917)
- NDUFV1, NGRN, NHP2, NLK, NOLC1, NT5DC2, NUDT18, NUDT7, NUP133, OGDH, OXCT1, P2RX7, PAPOLG, PDE4D, PDXK, PGP, PHC1, PHF10, PHF19, PHGDH, PIK3R5, PIP4K2A, PMS2P3, PNMA1, POLR3E, PPIA, PPP2R1A, PPP2R5C, PPP3CC, PRIM1, PRKCH, PRSS53, PSMB4, PSMB6, PSMD8, PSORS1C3, PUF60, QSOX2, RBM5, RCAN3, RCL1, REXO2, RMND5A, RNASE1, RPIA, RPL22, RRP1B, RUNX1, RUVBL2, SASH3, SCAF8, SEC61A1, SEL1L3, SERP2, SERPING1, SIDT1, SIGMAR1, SIL1, SIVA1, SLAMF1, SLC20A1, SNRPA1, SP4, SQLE, ST13P7, STAMBPL1, STAT1, STK38, STRAP, STUB1, TAOK2, TARBP1, TCP1, TCTN3, TECR, TFDP2, TIPRL, TMEM219, TMEM39A, TMEM97, TRIM23, TRIM32, TSGA10, TUT4, TXK, TXN2, UBE2H, UCA1, UFSP2, UGP2, UQCC2, UQCRC1, USP34, USP36, VPS54, WDR19, WEE1, XBP1, XPO6, YBX1, YPEL2, ZBTB14, ZBTB25, ZC3H14, ZDHHC24, ZEB2, ZFY, ZMYM5, ZNF589, ZNF593, ZNF815P (PMID 27809917)
- MIR10A, MIR10B, MIR125A, MIR501, MIR520A, MIR600 (PMID 26068961)
- TP53 (PMID 20886531)

Air Pollutants, Occupational results in increased expression of mRNA:
- AHR, ANKRD20A8P, ARL4A, ARL5B, BCL3, BEND2, BMP6, BTG3, C2, CAVIN2, CCL20, CCL4, CD69, CD83, CFAP20, CFL2, CIRSR, CLEC1B, CLIC4, CLUHP3, COXFA4L3, CRY1, CTTN, CXorf65, DDIT3, DDX11L2, DLGAP1-AS1, DNAJB1, DUSP10, DUSP8, EIF1B, EMP1, ENKUR, EREG, ERMN, F3, FAXDC2, FOSB, GABARAPL1, GADD45B, GATA3, GMPR, GNAO1, GPR132, GPR84, HBP1, HDC, HIVEP1, HLA-DQB1, HMGCS1, ICAM1, ICOS, ID1, IFFO2, IFNG, IL1A, IL1B, IL1RN, IL23A, IL6, INSIG1, IRAK2, JMY, JOSD1, JUN, JUND, KCNJ2, LDLR, LMNA, MAPK6, MARCKS, MFAP3L, MFSD2A, MIR21, MLF1, MTURN, MYADM, NCR3LG1, NFKBID, NINJ1, NLRP3, NOCT, NR1D2, NR4A2, NR4A3, OR4K2, PAK1, PCDHA3, PELI1, PER1, PFKFB3, PHLDA1, PIGA, PIM3, PLK3, PMAIP1, PRC1, PRXL2C, PTGES, RAB30, RASGEF1B, RBPMS2, RELB, RGCC, RGS1, RGS6, RHBDD2, RHOH, RLF, RNF19B, SAMD8, SAMSN1, SDC4, SDE2, SELENOK, SERPINB2, SERPINB9P1, SH3BGRL2, SIK1, SLC71A1, SLC7A5, SMAD7, SMOX, SNORD74, SNORD75, TAMALIN, TAPBP, TENT5C, THBS1, TIPARP, TREML1, TSPYL2, WHAMM, ZBTB10, ZBTB21, ZBTB43, ZBTB5, ZC3H12A, ZDBF2, ZNF136, ZNF267, ZNF331 (PMID 23195993)
- MIR1243, MIR142, MIR146A, MIR1537, MIR154, MIR155, MIR195, MIR200A, MIR206, MIR208B, MIR2114, MIR302F, MIR320A, MIR340, MIR361, MIR518F, MIR642A, MIR647, MIR652, MIR708, MIR937, MIR96, MIRLET7B (PMID 26068961)
- ACE, CARMIL3, CDCP2, DPT, ENTPD1 (PMID 26018793)
- GIMAP6, ITSN2, NIPAL4, PHF2, PTGR1 (PMID 21854004)
- B2M (PMID 19410594)
- HMOX1 (PMID 19303319)

Air Pollutants, Occupational results in increased methylation of gene:
- BMP8B, CLCN4, FEZ2, FLVCR1, H3C15, KLF4, NAMPT, OTX1, PAPLN, RAB11FIP1, RP9P, WASHC2C (PMID 26018793)

Air Pollutants, Occupational results in increased expression of protein:
- CXCL8, ICAM1 (PMID 24025094)
- HMOX1, VEGFA (PMID 19303319)
- AMBP (PMID 11276964)
- B2M (PMID 24679086)

Air Pollutants, Occupational results in decreased methylation of gene:
- ACE, CARMIL3, CDCP2, DPT, ENTPD1 (PMID 26018793)

Air Pollutants, Occupational results in increased secretion of protein:
- IL1A, IL1B, IL1RN, TNF (PMID 20005085)

Air Pollutants, Occupational results in increased methylation of promoter:
- APC, CDKN2A, MLH1 (PMID 30871143)

Air Pollutants, Occupational results in decreased methylation of promoter:
- CDKN2A, MGMT, RASSF1 (PMID 26410583)

Air Pollutants, Occupational results in decreased expression of protein:
- SCGB1A1 (PMID 24679086)
- TNF (PMID 11180271)

Air Pollutants, Occupational affects the expression of protein:
- CAT (PMID 20535553)

Air Pollutants, Occupational results in decreased activity of protein:
- CAT (PMID 31497550)

Air Pollutants, Occupational results in increased expression of:
- MMP9 (PMID 18409814)

Interactions in context:
- [Air Pollutants, Occupational results in increased abundance of Vehicle Emissions] which results in increased expression of ACP1 mRNA (PMID 27809917)
- [Air Pollutants, Occupational results in increased abundance of Vehicle Emissions] which results in increased expression of APLP2 mRNA (PMID 27809917)
- [Ascorbic Acid co-treated with Vitamin E] inhibits the reaction [Air Pollutants, Occupational affects the expression of CAT protein] (PMID 20535553)
- [Air Pollutants, Occupational results in increased abundance of Vehicle Emissions] which results in increased expression of CITED2 mRNA (PMID 27809917)
- [Air Pollutants, Occupational results in increased abundance of Vehicle Emissions] which results in increased expression of CTR9 mRNA (PMID 27809917)
- [Air Pollutants, Occupational results in increased abundance of Vehicle Emissions] which results in increased expression of DDX3Y mRNA (PMID 27809917)
- [Air Pollutants, Occupational results in increased abundance of Vehicle Emissions] which results in increased expression of DOCK9 mRNA (PMID 27809917)
- [Air Pollutants, Occupational results in increased abundance of Vehicle Emissions] which results in increased expression of EML3 mRNA (PMID 27809917)
- ERCC2 gene polymorphism affects the susceptibility to Air Pollutants, Occupational (PMID 20723587)
- [Air Pollutants, Occupational results in increased abundance of Vehicle Emissions] which results in increased expression of FNBP4 mRNA (PMID 27809917)
- [Air Pollutants, Occupational results in increased abundance of Dust] which results in decreased expression of FOLR1 protein (PMID 31641807)
- [Air Pollutants, Occupational results in increased abundance of Vehicle Emissions] which results in increased expression of GNAQ mRNA (PMID 27809917)
- [Air Pollutants, Occupational results in increased abundance of Vehicle Emissions] which results in increased expression of GPBAR1 mRNA (PMID 27809917)
- GPX1 gene polymorphism affects the susceptibility to Air Pollutants, Occupational (PMID 20480816)
- GSTM1 gene polymorphism affects the susceptibility to Air Pollutants, Occupational (PMID 20723587)
- GSTP1 gene polymorphism affects the susceptibility to Air Pollutants, Occupational (PMID 20480816)
- [Air Pollutants, Occupational results in increased abundance of Vehicle Emissions] which results in increased expression of HLA-DMA mRNA (PMID 27809917)
- [Air Pollutants, Occupational results in increased abundance of Vehicle Emissions] which results in increased expression of HSP90AA1 mRNA (PMID 27809917)
- HSPA1A gene SNP results in increased susceptibility to [[Coke results in increased abundance of Air Pollutants, Occupational] which results in increased abundance of Benzo(a)pyrene] (PMID 31730894)
- [Air Pollutants, Occupational results in increased abundance of Vehicle Emissions] which results in increased expression of HSPA8 mRNA (PMID 27809917)
- [Air Pollutants, Occupational results in increased abundance of Vehicle Emissions] which results in increased expression of LEF1 mRNA (PMID 27809917)
- [Air Pollutants, Occupational results in increased abundance of Vehicle Emissions] which results in increased expression of LPIN1 mRNA (PMID 27809917)
- [Air Pollutants, Occupational results in increased abundance of Vehicle Emissions] which results in increased expression of MAN1A1 mRNA (PMID 27809917)
- [Air Pollutants, Occupational results in increased abundance of Vehicle Emissions] which results in increased expression of MDC1 mRNA (PMID 27809917)
- [Air Pollutants, Occupational results in increased abundance of Vehicle Emissions] which results in increased expression of MIA2 mRNA (PMID 27809917)
- [Air Pollutants, Occupational results in increased abundance of Cadmium] which results in increased expression of MIR125A mRNA (PMID 27506416)
- [Air Pollutants, Occupational results in increased abundance of Particulate Matter] which results in increased expression of MIR125A mRNA (PMID 27506416)
- [Air Pollutants, Occupational results in increased abundance of Particulate Matter] which results in increased expression of MIR126 mRNA (PMID 27506416)
- [Air Pollutants, Occupational results in increased abundance of Particulate Matter] which results in increased expression of MIR143 mRNA (PMID 27506416)
- [Air Pollutants, Occupational results in increased abundance of Antimony] which results in increased expression of MIR196B mRNA (PMID 27506416)
- [Air Pollutants, Occupational results in increased abundance of Arsenic] which results in increased expression of MIR196B mRNA (PMID 27506416)
- [Air Pollutants, Occupational results in increased abundance of Copper] which results in increased expression of MIR196B mRNA (PMID 27506416)
- [Air Pollutants, Occupational results in increased abundance of Iron] which results in increased expression of MIR196B mRNA (PMID 27506416)
- [Air Pollutants, Occupational results in increased abundance of Lead] which results in increased expression of MIR196B mRNA (PMID 27506416)
- [Air Pollutants, Occupational results in increased abundance of Molybdenum] which results in increased expression of MIR196B mRNA (PMID 27506416)
- [Air Pollutants, Occupational results in increased abundance of Nickel] which results in increased expression of MIR196B mRNA (PMID 27506416)
- [Air Pollutants, Occupational results in increased abundance of Particulate Matter] which results in increased expression of MIR196B mRNA (PMID 27506416)
- [Air Pollutants, Occupational results in increased abundance of Tin] which results in increased expression of MIR196B mRNA (PMID 27506416)
- [Air Pollutants, Occupational results in increased abundance of Zinc] which results in increased expression of MIR196B mRNA (PMID 27506416)
- [Air Pollutants, Occupational results in increased abundance of Cadmium] which results in increased expression of MIR200C mRNA (PMID 27506416)
- [Air Pollutants, Occupational results in increased abundance of Particulate Matter] which results in increased expression of MIR200C mRNA (PMID 27506416)
- [Air Pollutants, Occupational results in increased abundance of Aluminum] which results in increased expression of MIR21 mRNA (PMID 27506416)
- [Air Pollutants, Occupational results in increased abundance of Particulate Matter] which results in increased expression of MIR21 mRNA (PMID 27506416)
- [Air Pollutants, Occupational results in increased abundance of Particulate Matter] which results in increased expression of MIR25 mRNA (PMID 27506416)
- [Air Pollutants, Occupational results in increased abundance of Particulate Matter] which results in increased expression of MIR26B mRNA (PMID 27506416)
- [Air Pollutants, Occupational results in increased abundance of Particulate Matter] which results in increased expression of MIR27B mRNA (PMID 27506416)
- [Air Pollutants, Occupational results in increased abundance of Particulate Matter] which results in increased expression of MIR302A mRNA (PMID 27506416)
- [Air Pollutants, Occupational results in increased abundance of Cadmium] which results in increased expression of MIR302B mRNA (PMID 27506416)
- [Air Pollutants, Occupational results in increased abundance of Particulate Matter] which results in increased expression of MIR302B mRNA (PMID 27506416)
- [Air Pollutants, Occupational results in increased abundance of Zinc] which results in increased expression of MIR302B mRNA (PMID 27506416)
- [Air Pollutants, Occupational results in increased abundance of Barium] which results in decreased expression of MIR30A mRNA (PMID 27506416)
- [Air Pollutants, Occupational results in increased abundance of Particulate Matter] which results in increased expression of MIR30A mRNA (PMID 27506416)
- [Air Pollutants, Occupational results in increased abundance of Aluminum] which results in increased expression of MIR30D mRNA (PMID 27506416)
- [Air Pollutants, Occupational results in increased abundance of Particulate Matter] which results in increased expression of MIR30D mRNA (PMID 27506416)
- [Air Pollutants, Occupational results in increased abundance of Aluminum] which results in increased expression of MIR424 mRNA (PMID 27506416)
- [Air Pollutants, Occupational results in increased abundance of Particulate Matter] which results in increased expression of MIR424 mRNA (PMID 27506416)
- [Air Pollutants, Occupational results in increased abundance of Vehicle Emissions] which results in increased expression of MLH1 mRNA (PMID 27809917)
- [Air Pollutants, Occupational results in increased abundance of Particulate Matter] which results in increased expression of MUC1 mRNA (PMID 31801686)
- [Air Pollutants, Occupational results in increased abundance of Particulate Matter] which results in increased expression of MUC16 mRNA (PMID 31801686)
- [Air Pollutants, Occupational results in increased abundance of Particulate Matter] which results in increased expression of MUC5AC mRNA (PMID 31801686)
- NQO1 gene polymorphism affects the susceptibility to Air Pollutants, Occupational (PMID 20480816)
- OGG1 gene polymorphism affects the susceptibility to Air Pollutants, Occupational (PMID 20723587)
- [Air Pollutants, Occupational results in increased abundance of Vehicle Emissions] which results in increased expression of PRIM1 mRNA (PMID 27809917)
- [Air Pollutants, Occupational results in increased abundance of Vehicle Emissions] which results in increased expression of RBM5 mRNA (PMID 27809917)
- [Air Pollutants, Occupational results in increased abundance of Dust] which results in decreased expression of SDC1 protein (PMID 31641807)
- [Air Pollutants, Occupational results in increased abundance of Dust] which results in decreased expression of SPARC protein (PMID 31641807)
- [Air Pollutants, Occupational results in increased abundance of Vehicle Emissions] which results in increased expression of STAT1 mRNA (PMID 27809917)
- TNF gene polymorphism affects the susceptibility to Air Pollutants, Occupational (PMID 20005085)
- [[Air Pollutants, Occupational results in increased abundance of Dust] which results in increased abundance of Particulate Matter] which results in decreased methylation of TRNF (PMID 28274239)
- [Air Pollutants, Occupational results in increased abundance of Vehicle Emissions] which results in increased expression of USP34 mRNA (PMID 27809917)
- [Air Pollutants, Occupational results in increased abundance of Vehicle Emissions] which results in increased expression of ZBTB14 mRNA (PMID 27809917)
- [Air Pollutants, Occupational results in increased abundance of Vehicle Emissions] which results in increased expression of ZNF589 mRNA (PMID 27809917)

Effects on cell and tissue processes:
- Air Pollutants, Occupational results in decreased catalase activity, in Blood (PMID 31497550)
- [[[Air Pollutants, Occupational results in increased abundance of Particulate Matter] which affects mitochondrial DNA metabolic process] which results in decreased DNA methylation] which affects regulation of heart rate, in Blood Buffy Coat, Mitochondria, Heart (PMID 27107129)
- Air Pollutants, Occupational affects gene expression, in Blood (PMID 15687063)
- Air Pollutants, Occupational results in increased histone H3-K4 dimethylation, in Leukocytes, Mononuclear (PMID 21385672)
- Air Pollutants, Occupational results in increased host-mediated regulation of intestinal microbiota composition, in Feces (PMID 12324337)
- [Air Pollutants, Occupational results in increased host-mediated regulation of intestinal microbiota composition] which results in increased abundance of insecticidal crystal protein, Bacillus Thuringiensis, in Feces (PMID 12324337)
- Air Pollutants, Occupational results in increased lead ion transport, in Blood (PMID 30025905)
- [Air Pollutants, Occupational results in increased lead ion transport] which results in increased abundance of Lead, in Blood (PMID 30025905)
- [[Coke results in increased abundance of Air Pollutants, Occupational] which results in increased abundance of Benzo(a)pyrene] which results in decreased learning or memory (PMID 31730894)
- Air Pollutants, Occupational results in decreased metal ion homeostasis, in Blood (PMID 12173534)
- [Air Pollutants, Occupational results in decreased metal ion homeostasis] which results in increased abundance of Lead, in Blood (PMID 12173534)
- [Air Pollutants, Occupational results in increased response to xenobiotic stimulus] which results in increased mitochondrial DNA catabolic process, in Serum (PMID 25495528)
- [[Air Pollutants, Occupational results in increased abundance of Dust] which results in increased abundance of Particulate Matter] which affects mitochondrial DNA metabolic process, in Blood, Mitochondria (PMID 28274239)
- [[Air Pollutants, Occupational results in increased abundance of Particulate Matter] which affects mucus secretion] which affects mucus layer, in Conjunctiva, Goblet Cells, Mucus (PMID 31801686)
- Air Pollutants, Occupational results in increased negative regulation of catalase activity, in Blood (PMID 31497550)
- Air Pollutants, Occupational results in increased negative regulation of superoxide dismutase activity, in Blood (PMID 31497550)
- Air Pollutants, Occupational results in increased positive regulation of cell death, in Lung, Epithelial Cells, Cells, Cultured (PMID 28411035)
- Air Pollutants, Occupational results in increased positive regulation of histone H3-K9 acetylation, in Leukocytes, Mononuclear (PMID 21385672)
- [[Air Pollutants, Occupational results in increased abundance of Dust] which results in increased abundance of Particulate Matter] which affects regulation of blood pressure, in Blood Vessels (PMID 28274239)
- [[Coke results in increased abundance of Air Pollutants, Occupational] which results in increased abundance of 1-hydroxypyrene] which affects regulation of DNA methylation, in Blood (PMID 29412867)
- [[Air Pollutants, Occupational results in increased abundance of Vehicle Emissions] which results in increased abundance of Carbon] which affects regulation of gene expression, in Blood (PMID 27809917)
- [[Air Pollutants, Occupational results in increased abundance of Vehicle Emissions] which results in increased abundance of Particulate Matter] which affects regulation of gene expression, in Blood (PMID 27809917)
- [[Coke results in increased abundance of Air Pollutants, Occupational] which results in increased abundance of 2-naphthol] which affects regulation of heart rate, in Heart (PMID 23024753)
- Air Pollutants, Occupational affects regulation of miRNA-mediated gene silencing, in Blood (PMID 26068961)
- Air Pollutants, Occupational results in increased response to xenobiotic stimulus, in Serum (PMID 25495528)
- [Air Pollutants, Occupational results in increased response to xenobiotic stimulus] which results in increased abundance of 8-Hydroxy-2'-Deoxyguanosine, in Serum (PMID 25495528)
- Air Pollutants, Occupational results in decreased superoxide dismutase activity, in Blood (PMID 31497550)
- [5-nitro-2-(3-phenylpropylamino)benzoic acid co-treated with Air Pollutants, Occupational] results in decreased transepithelial transport, in Lung, Epithelial Cells, Cells, Cultured (PMID 28411035)
- Air Pollutants, Occupational affects transepithelial transport, in Lung, Epithelial Cells, Cells, Cultured (PMID 28411035)
- Air Pollutants, Occupational inhibits the reaction [5-nitro-2-(3-phenylpropylamino)benzoic acid results in decreased transepithelial transport], in Lung, Epithelial Cells, Cells, Cultured (PMID 28411035)
- Air Pollutants, Occupational promotes the reaction [Amiloride results in decreased transepithelial transport], in Lung, Epithelial Cells, Cells, Cultured (PMID 28411035)
- Air Pollutants, Occupational promotes the reaction [Bumetanide results in decreased transepithelial transport], in Lung, Epithelial Cells, Cells, Cultured (PMID 28411035)
- [Amiloride co-treated with Air Pollutants, Occupational] results in decreased transepithelial transport, in Lung, Epithelial Cells, Cells, Cultured (PMID 28411035)
- [Bumetanide co-treated with Air Pollutants, Occupational] results in decreased transepithelial transport, in Lung, Epithelial Cells, Cells, Cultured (PMID 28411035)
- [[Coke results in increased abundance of Air Pollutants, Occupational] which results in increased abundance of Benzo(a)pyrene] which results in decreased visual perception (PMID 31730894)
